Organism: Aspergillus nidulans FGSC A4
Core enzymes: PT (DMATS), NRPS-like

Genes, in cluster order
- tdiA (ANIA_08513; XP_681782.1; 970 aa, -): NRPS-like enzyme TdiA
- tdiB (ANIA_08514; XP_681783.1; 419 aa, +): DMATS-type prenyltransferase TdiB
- tdiC (ANIA_08518; XP_681784.1; 355 aa, +): medium-chain dehydrogenase/reductase TdiC
- tdiD (ANIA_08516; XP_681785.1; 436 aa, +): aminotransferase TdiD
- tdiE (ANIA_08520; XP_681786.1; 317 aa, -): methyltransferase TdiE

References: PMID 17704773, doi:10.1038/nchembio.2007.20

The cluster makes terrequinone A (FunBGCs FBGC00408).